Ortholog: dead end 1
KEGG ortholog K24981
Symbol: DND1

Functional classification
* KEGG Orthology (KO) > Brite Hierarchies > Protein families: signaling and cellular processes > Domain-containing proteins not elsewhere classified
* Domain-containing proteins not elsewhere classified > Other domain-containing proteins > RRM domain-containing proteins

Genes in model organisms
* Homo sapiens (human): DND1
* Mus musculus (house mouse): Dnd1
* Rattus norvegicus (rat): Dnd1
* Danio rerio (zebrafish): dnd1

Cross-references
* GO: 0035925

References
* Weidinger G et al. dead end, a novel vertebrate germ plasm component, is required for zebrafish primordial germ cell migration and survival. Curr Biol 13:1429-34 (2003) doi:10.1016/s0960-9822(03)00537-2
